luteolin-7-O-diglucuronide 4'-O-glucuronosyltransferase
EC 2.4.1.191
Class: Transferases > Glycosyltransferases > Hexosyltransferases
Systematic name: UDP-alpha-D-glucuronate:luteolin-7-O-beta-D-diglucuronide 4'-O-glucuronosyltransferase (configuration-inverting)
Also called: uridine diphosphoglucuronate-luteolin 7-O-diglucuronide glucuronosyltransferase; UDP-glucuronate:luteolin 7-O-diglucuronide-glucuronosyltransferase; UDPglucuronate:luteolin 7-O-diglucuronide-4'-O-glucuronosyl-transferase; LDT; UDP-glucuronate:luteolin-7-O-beta-D-diglucuronide 4'-O-glucuronosyltransferase

Reaction
UDP-alpha-D-glucuronate + luteolin 7-O-[beta-D-glucuronosyl-(1->2)-beta-D-glucuronide] = UDP + luteolin 7-O-[beta-D-glucuronosyl-(1->2)-beta-D-glucuronide]-4'-O-beta-D-glucuronide

Reactions in KEGG
Luteolin 7-O-[beta-D-glucuronosyl-(1->2)-beta-D-glucuronide] + UDP-glucuronate <=> Luteolin 7-O-[beta-D-glucuronosyl-(1->2)-beta-D-glucuronide]-4'-O-beta-D-glucuronide + UDP (R06828)

Substrates
UDP-alpha-D-glucuronate; luteolin 7-O-[beta-D-glucuronosyl-(1->2)-beta-D-glucuronide]

Products
UDP; luteolin 7-O-[beta-D-glucuronosyl-(1->2)-beta-D-glucuronide]-4'-O-beta-D-glucuronide

Pathways
Flavone and flavonol biosynthesis (map00944)

Comment
The enzyme participates in the biosynthesis of luteolin triglucuronide, the major flavone found in the photosynthetically-active mesophyll of the primary leaves of Secale cereale (rye).

History
EC 2.4.1.191 created 1992, modified 2011

References
Schulz M and Weissenbock G. 3 specific UDP-glucuronate-flavone-glucuronosyl-transferases from primary leaves of Secale cereale. Phytochemistry 27:1261-1267 (1988)
